Curated chemical-gene interactions, Comparative Toxicogenomics Database
Organism: Mus musculus

Interactions in context:
- the compound inhibits the reaction [Acetaminophen results in increased activity of GPT protein] (PMID 30287234)

Effects on cell and tissue processes:
- the compound inhibits the reaction [Acetaminophen results in increased lactate dehydrogenase activity], in Hepatocytes (PMID 30287234)

Compound: 2,4,6-trihydroxyacetophenone (MeSH C107067)
